Reaction: a tRNACys (MNXM162355) + L-cysteine (MNXM738068) = an L-cysteinyl-[tRNACys] (MNXM90012) + H2O (WATER)
Not balanced or not checked.
Compounds:
- a tRNACys (MNXM162355; metacycM:CYS-tRNAs), C28H34N11O21P3*, charge -3, SMILES [*]OP(=O)([O-])OC[C@H]1O[C@@H](N2C=CC(N)=NC2=O)[C@H](O)[C@@H]1OP(=O)([O-])OC[C@H]1O[C@@H](N2C=CC(N)=NC2=O)[C@H](O)[C@@H]1OP(=O)([O-])OC[C@H]1O[C@@H](N2C=NC3=C(N)N=CN=C32)[C@H](O)[C@@H]1O
- L-cysteine (MNXM738068; chebi:35235), C3H7NO2S, charge 0, SMILES [NH3+][C@@H](CS)C(=O)[O-]
- an L-cysteinyl-[tRNACys] (MNXM90012; metacycM:Charged-CYS-tRNAs), C31H40N12O22P3S*, charge -2, SMILES [*]OP(=O)([O-])OC[C@H]1O[C@@H](N2C=CC(N)=NC2=O)[C@H](O)[C@@H]1OP(=O)([O-])OC[C@H]1O[C@@H](N2C=CC(N)=NC2=O)[C@H](O)[C@@H]1OP(=O)([O-])OC[C@H]1O[C@@H](N2C=NC3=C(N)N=CN=C32)[C@H](OC(=O)[C@@H]([NH3+])CS)[C@@H]1O
- H2O (WATER; mnx:WATER), H2O, charge 0, SMILES [H]O[H]

The same reaction in each source database:
- MetaCyc: an L-cysteinyl-[tRNACys] + H2O => L-cysteine + a tRNACys + H+
- ModelSEED: H2O + Charged-CYS-tRNAs = H+ + L-Cysteine + CYS-tRNAs

Names: peptidyl-tRNA hydrolase
EC numbers: 3.1.1; 3.1.1.29 (peptidyl-tRNA hydrolase)
Source identifiers: MetaCyc RXN-16637, ModelSEED rxn42371
MetaNetX MNXR120256
